A compound

[Properties]
  Formula: C29H36O9
  Exact mass: 528.2359
  Mol weight: 528.59

[Reactions]
  5,20-Epoxy-9-oxotaxa-11-en-4alpha-yl acetate <=> this compound (R06318)
  this compound + [Reduced NADPH---hemoprotein reductase] + Oxygen <=> 10-Deacetylbaccatin III + [Oxidized NADPH---hemoprotein reductase] + H2O (R13494, EC 1.14.14.192)

[Pathways]
  Diterpenoid biosynthesis (map00904)
  Metabolic pathways (map01100)
  Biosynthesis of secondary metabolites (map01110)

This compound is 10-Deacetyl-1-deoxybaccatin III.
KEGG compound C23034

[Cross-references]
  PubChem: 513131685
